Caption: Schematic illustration of Doxorubicin-induced senescence, proteolysis, and lipid accumulation in C2C12 myoblasts. Doxorubicin inhibits AKT signaling, activating FOXO1/3 and increasing MAFbx and MuRF1 to promote proteolysis and impair myogenic differentiation. Reduced p-GSK3β stabilizes β-catenin and induces the p53–p21 senescence pathway. Concurrent suppression of AMPK decreases ACC phosphorylation and enhances lipogenic regulators, including SREBP1, SCD1, and PLIN2, leading to lipid accumulation. These coordinated defects in differentiation, senescence, and metabolism contribute to Doxorubicin-induced muscle atrophy. AKT, protein kinase B; FOXO, Forkhead box O; MAFbx, muscle atrophy F-box; MuRF1, muscle RING finger-1; GSK3β, glycogen synthase kinase-3 beta; ACC, acetyl-CoA carboxylase; AMPK, AMP-activated protein kinase; SREBP1, sterol regulatory element-binding protein 1; SCD1, stearoyl-CoA desaturase 1; PLIN2, perilipin 2
Paper: β-Catenin and AMPK/AKT/FOXO Signaling Mediate Doxorubicin-Induced Senescence and Lipid Accumulation in C2C12 Myoblasts. Chawon Yun, et al. Biomol Ther (Seoul). 2026 Jan 1;34(1). PMC12782858, F6
Pathway figure: Doxorubicin-induced senescence, proteolysis, and lipid accumulation in C2C12 myoblasts
